PTPRCAP (protein tyrosine phosphatase, receptor type, C-associated protein)
Signalling relations curated in SPIKE. Organism: Homo sapiens.

- Interacts with: CCR5 (Y2H) [PMID 17145710]; EEF1A1 (IP) [PMID 16169070]